IGF1R (Homo sapiens): relations recorded in PhosphoSitePlus

IGF1R changes the state of ESR1 [PMID 20101225, 23094148, 30692633]; IRS1 [PMID 7534289, 7758431, 7876259, 7935386, 8530377, 8621590 and 30 more]; IRS4 [PMID 7876259, 8530377, 9003010, 9553137, 9832424, 9852124 and 12 more].
IGF1R controls phosphorylation of ANXA2 [PMID 15302870, 16497976, 17016520, 17287340, 17389395, 17646646 and 63 more]; ESR1 [PMID 20101225, 30692633]; H3C1 [PMID 19783980, 21156283, 21253578, 23312004, 25553095, 26175159 and 3 more]; H3C10 [PMID 19783980, 21156283, 21253578, 23312004, 25553095, 26175159 and 3 more]; H3C11 [PMID 19783980, 21156283, 21253578, 23312004, 25553095, 26175159 and 3 more]; H3C12 [PMID 19783980, 21156283, 21253578, 23312004, 25553095, 26175159 and 3 more]; H3C2 [PMID 19783980, 21156283, 21253578, 23312004, 25553095, 26175159 and 3 more]; H3C3 [PMID 19783980, 21156283, 21253578, 23312004, 25553095, 26175159 and 3 more]; H3C4 [PMID 19783980, 21156283, 21253578, 23312004, 25553095, 26175159 and 3 more]; H3C6 [PMID 19783980, 21156283, 21253578, 23312004, 25553095, 26175159 and 3 more]; H3C7 [PMID 19783980, 21156283, 21253578, 23312004, 25553095, 26175159 and 3 more]; H3C8 [PMID 19783980, 21156283, 21253578, 23312004, 25553095, 26175159 and 3 more]; IRS1 [PMID 7758431, 7935386, 8530377, 11259577, 11416002, 12525499 and 17 more]; IRS4 [PMID 15316024, 19410646, 19658100, 22496350, 27184836, 27251275 and 1 more]; PCNA [PMID 28924044]; PDPK1 [PMID 11054117, 11481331, 12738763, 15713897, 16314505, 18024423 and 2 more]; PTH1R [PMID 21437283, 29507819]; SIRPA [PMID 10842184, 17016520, 17389395, 18180459, 18233962, 19534553 and 8 more].
IGF1R has its phosphorylation controlled by GRK2 [PMID 22509025]; GRK6 [PMID 22509025].